Pathway figure: Visualization of the differential gene regulation in PBMCs responding to A
Paper: Data of common and species-specific transcriptional host responses to pathogenic fungi. Mariolina Bruno, et al. Data Brief. 2021 Apr;35:106928. PMC8039545, F7
Possible Homo sapiens genes, matched automatically to the figure's text: ERG, AR, REL, SET

Caption: Visualization of the differential gene regulation in PBMCs responding to A. fumigatus, C. albicans, or R. oryzae in type I IFN pathway. (A) Pathway visualization of “Interferon type I signaling pathways” genes expression upon 24 h stimulation with A. fumigatus (left portion), C. albicans (central portion), and R. oryzae (right portion). Shades of red indicate upregulation, while shades of blue downregulation (see legend). Statistically significant modulated genes are indicated with stars (*) for C. albicans and hashes (#) for R. oryzae stimulation.
